RELB: innate immunity interactions
Curated in InnateDB. Organism: Homo sapiens.

RELB physically associates with the BCL10 promoter (physical association). antisense oligonucleotides, epithelial cell, colonic mucosa, PMID 22579587
RELB physically associates with the BCL10 promoter (physical association). chromatin immunoprecipitation assay, epithelial cell, colonic mucosa, PMID 22579587